tretazicar
Homo sapiens, Comparative Toxicogenomics Database, MeSH C100099

Interactions in context:
- NQO1 gene mutant form results in increased reduction of tretazicar (PMID 11361019)
- NQO1 protein results in increased reduction of tretazicar (PMID 11361019)
- NQO2 protein results in increased reduction of tretazicar (PMID 29281794)
